4beta-methylsterol monooxygenase
EC 1.14.13.246
Class: Oxidoreductases > Acting on paired donors, with incorporation or reduction of molecular oxygen > With NADH or NADPH as one donor, and incorporation of one atom of oxygen into the other donor
Systematic name: 3beta-hydroxy-4,4-dimethylsteroid,NADH:oxygen oxidoreductase (C-4mbeta-hydroxylating)
Also called: sdmA (gene name)

Reaction
  a 3beta-hydroxy-4,4-dimethylsteroid + 3 NADH + 3 H+ + 3 O2 = a 3beta-hydroxy-4alpha-methylsteroid-4beta-carboxylate + 3 NAD+ + 4 H2O (overall reaction)
  (1a) a 3beta-hydroxy-4,4-dimethylsteroid + NADH + H+ + O2 = a 3beta-hydroxy-4beta-hydroxymethyl-4alpha-methylsteroid + NAD+ + H2O
  (1b) a 3beta-hydroxy-4beta-hydroxymethyl-4alpha-methylsteroid + NADH + H+ + O2 = a 3beta-hydroxy-4beta-formyl-4alpha-methylsteroid + NAD+ + 2 H2O
  (1c) a 3beta-hydroxy-4beta-formyl-4alpha-methylsteroid + NADH + H+ + O2 = a 3beta-hydroxy-4alpha-methylsteroid-4beta-carboxylate + NAD+ + H2O

Reactions in KEGG
  3beta-Hydroxy-4,4-dimethylsteroid + 3 NADH + 3 H+ + 3 Oxygen <=> 3beta-Hydroxy-4alpha-methylsteroid-4beta-carboxylate + 3 NAD+ + 4 H2O (R12360)
  3beta-Hydroxy-4,4-dimethylsteroid + NADH + H+ + Oxygen <=> 3beta-Hydroxy-4beta-hydroxymethyl-4alpha-methylsteroid + NAD+ + H2O (R12357)
  3beta-Hydroxy-4beta-hydroxymethyl-4alpha-methylsteroid + NADH + H+ + Oxygen <=> 3beta-Hydroxy-4beta-formyl-4alpha-methylsteroid + NAD+ + 2 H2O (R12358)
  3beta-Hydroxy-4beta-formyl-4alpha-methylsteroid + NADH + H+ + Oxygen <=> 3beta-Hydroxy-4alpha-methylsteroid-4beta-carboxylate + NAD+ + H2O (R12359)

Substrates
  3beta-hydroxy-4,4-dimethylsteroid; NADH; H+; O2; 3beta-hydroxy-4beta-hydroxymethyl-4alpha-methylsteroid; 3beta-hydroxy-4beta-formyl-4alpha-methylsteroid

Products
  3beta-hydroxy-4alpha-methylsteroid-4beta-carboxylate; NAD+; H2O; 3beta-hydroxy-4beta-hydroxymethyl-4alpha-methylsteroid; 3beta-hydroxy-4beta-formyl-4alpha-methylsteroid

Comment
  Contains a Rieske [2Fe-2S] iron-sulfur cluster. This bacterial enzyme (SdmA) participates in the biosynthesis of bacterial sterols. Together with SdmB it forms an enzyme system that removes one methyl group from the C-4 position of 4,4-dimethylated steroid molecules. SdmA catalyses three successive oxidations of the C-4beta methyl group, turning it into a carboxylate group; the second enzyme, SdmB, is a bifunctional enzyme that catalyses two different activities. As EC 1.1.1.417, 3beta-hydroxysteroid-4beta-carboxylate 3-dehydrogenase (decarboxylating), it catalyses an oxidative decarboxylation that results in reduction of the 3beta-hydroxy group at the C-3 carbon to an oxo group. As EC 1.1.1.270, 3beta-hydroxysteroid 3-dehydrogenase, it reduces the 3-oxo group back to a 3beta-hydroxyl. Unlike the animal/fungal enzyme EC 1.14.18.9, 4alpha-methylsterol monooxygenase, and the plant enzymes EC 1.14.18.10, plant 4,4-dimethylsterol C-4alpha-methyl-monooxygenase, and EC 1.14.18.11, plant 4alpha-monomethylsterol monooxygenase, this enzyme acts preferentially on the 4beta-methyl group. Since no epimerization of the remaining C-4alpha methyl group occurs, the enzyme can only remove one methyl group, leaving a 4alpha-monomethylated product. Known substrates include 4,4-dimethyl-5alpha-cholest-8-en-3beta-ol and 14-demethyllanosterol.

Orthologs
  4beta-methylsterol monooxygenase (sdmA, K23556)

History
  EC 1.14.13.246 created 2019

References
  Lee AK et al. C-4 sterol demethylation enzymes distinguish bacterial and eukaryotic sterol synthesis. Proc Natl Acad Sci U S A 115:5884-5889 (2018) PMID:29784781
